MNXR182895: Dextrin 6-alpha-D-glucanohydrolase

Reaction: alpha-D-glucose + Amylose = Starch + H2O
Not balanced or not checked.
Compounds:
- alpha-D-glucose (MNXM1105027; chebi:17925), C6H12O6, charge 0, SMILES OC[C@H]1O[C@H](O)[C@H](O)[C@@H](O)[C@@H]1O
- Amylose (MNXM727744; seedM:cpd11735), C6H10O5*2, charge 0, SMILES [*]O[C@H]1O[C@H](CO)[C@@H]([*])[C@H](O)[C@H]1O
- Starch (MNXM725905; seedM:cpd11657)
- H2O (WATER; mnx:WATER), H2O, charge 0, SMILES [H]O[H]

The same reaction in each source database:
- ModelSEED rxn39323 (Dextrin 6-alpha-D-glucanohydrolase): H2O + Starch = Amylose + alpha-D-Glucose
